A compound

[Properties]
- Formula: C19H17Cl3N2S
- Exact mass: 410.0178
- Mol weight: 411.77

This compound is Butoconazole.
KEGG compound C08065

[Comment]
- Same as: D07598

[Cross-references]
- CAS: 64872-76-0
- PubChem: 10265
- NIKKAJI: J375.040J
